Caption: The pathway driving axonal death in neurodegeneration. An initial injurious stimulus directly or indirectly causes energetic decline and, subsequently, depletion of Nmnat2 and NAD+, which may be counteracted by the presence of the Wallerian degeneration slow protein (WldS) or inactivation of the E3 ubiquitin ligase Phr1 (PAM, Highwire, Rpm1). These initial steps (depicted in light blue), occurring prior to overt axon loss, can largely be rescued (e.g., by enhancing axoglial metabolic coupling [AMC]). Once the damage progresses and SARM1 is fully activated, the execution phase (depicted in yellow) of pAxD is initiated and culminates in structural axon disintegration. Axons in this last stage are likely beyond repair, and approaches that suppress the final structural breakdown (such as chemical calcium chelation) merely structurally preserve axons that remain sick and energetically deprived.
Paper: Of axons that struggle to make ends meet: Linking axonal bioenergetic failure to programmed axon degeneration. Elisabetta Babetto, et al. Biochim Biophys Acta Bioenerg. ;1863(5):148545-148545. PMC9186470, F3
Pathway figure: Of axons that struggle to make ends meet: Linking axonal bioenergetic failure to programmed axon degeneration
